# Succinyl-diaminopimelate desuccinylase (dapE, b2472, UniProt P0AED7); also called SDAP desuccinylase, N-succinyl-LL-2,6-diaminoheptanedioate amidohydrolase

Organism: Escherichia coli K-12 MG1655
EC: 3.5.1.18
Location: Cytoplasmic
General function: Involved in metallopeptidase activity
Specific function: Catalyzes the hydrolysis of N-succinyl-L,L- diaminopimelic acid (SDAP), forming succinate and LL-2,6- diaminoheptanedioate (DAP), an intermediate involved in the bacterial biosynthesis of lysine and meso-diaminopimelic acid, an essential component of bacterial cell walls

## Metabolites
Diaminopimelic acid; N-Succinyl-L,L-2,6-diaminopimelate; Succinic acid; Water

## Gene Ontology
Function: binding; catalytic activity; hydrolase activity; hydrolase activity, acting on carbon-nitrogen (but not peptide) bonds; hydrolase activity, acting on carbon-nitrogen (but not peptide) bonds, in linear amides; metallopeptidase activity; peptidase activity; peptidase activity, acting on L-amino acid peptides; protein binding; succinyl-diaminopimelate desuccinylase activity
Process: aspartate family amino acid metabolic process; cellular amino acid and derivative metabolic process; cellular amino acid metabolic process; cellular metabolic process; lysine biosynthetic process; lysine biosynthetic process via diaminopimelate; lysine metabolic process; macromolecule metabolic process; metabolic process; protein metabolic process; proteolysis

## References
PMID 9278503, PMID 1644752, PMID 16738553, PMID 3276674, PMID 1644751, PMID 9205837